A human signalling or metabolic network element (an asterisk marks a variant)

## Definition
Core -> FAS

## Steps
1) Core activates FAS.

## Perturbants
  K22271 (Core)  Core; HCV core protein

## Genes
  FAS; Fas cell surface death receptor (GeneID 355)

Name of this network: HCV Core to crosstalk between extrinsic and intrinsic apoptotic pathways
KEGG network element N00527, Homo sapiens
Type: Pathogen

## Network maps
  Apoptosis (nt06524)
  Hepatocellular carcinoma (nt06263)
  Hepatitis C virus (HCV) (nt06163)

## Pathways
  Hepatitis C (hsa05160)

## Diseases
  Hepatocellular carcinoma (H00048)

## References
  Ruggieri A et al. Induction of FAS ligand expression in a human hepatoblastoma cell line by HCV core protein. Virus Res 97:103-10 (2003) doi:10.1016/j.virusres.2003.08.004
  Tran G. The role of hepatitis C virus in the pathogenesis of hepatocellular carcinoma Biosci Horiz 1:167-175 (2008) doi:10.1093/biohorizons/hzn020
  Fischer R et al. Hepatitis C virus infection and apoptosis. World J Gastroenterol 13:4865-72 (2007) doi:10.3748/wjg.v13.i36.4865
